Trem1 (MGI:MGI:1930005)
Organism: Mus musculus
Type: Gene Ontology causal activity model

Annotated activities:
- Trem1 acts causally upstream of or within chemokine production [genetic interaction: PMID 23241959]
- Trem1 acts causally upstream of or within neutrophil-mediated killing of gram-negative bacterium [genetic interaction: PMID 23241959]
- Trem1 acts causally upstream of or within cytokine production [genetic interaction: PMID 23241959]
- Trem1 acts causally upstream of or within cytokine production involved in immune response [genetic interaction: PMID 23241959]
- Trem1 acts causally upstream of or within neutrophil chemotaxis [genetic interaction: PMID 23241959]
- Trem1 acts causally upstream of or within cell migration (results in movement of neutrophil) [genetic interaction: PMID 23241959]
- Trem1 acts causally upstream of or within neutrophil extravasation (results in movement of neutrophil) [genetic interaction: PMID 23241959]